Pathway: peptidoglycan biosynthesis
Organism: Methylorubrum populi (strain ATCC BAA-705 / NCIMB 13946 / BJ001) (Methylobacterium populi)

Class: Cell wall biogenesis

Member: D-alanine--D-alanine ligase, gene ddl (Mpop_3130), UniProt B1ZGP9, EC 6.3.2.4
  2 D-alanine + ATP = D-alanyl-D-alanine + ADP + phosphate + H(+) [RHEA:11224]
  Cofactors: Mg(2+), Mn(2+)
  Location: Cytoplasm
  Function: Cell wall formation.
  Evidence for the pathway: by sequence model
Member: Phospho-N-acetylmuramoyl-pentapeptide-transferase, gene mraY (Mpop_5175), UniProt B1Z8W9, EC 2.7.8.13
  UDP-N-acetyl-alpha-D-muramoyl-L-alanyl-gamma-D-glutamyl-meso-2,6-diaminopimeloyl-D-alanyl-D-alanine + di-trans,octa-cis-undecaprenyl phosphate = di-trans,octa-cis-undecaprenyl diphospho-N-acetyl-alpha-D-muramoyl-L-alanyl-D-glutamyl-meso-2,6-diaminopimeloyl-D-alanyl-D-alanine + UMP [RHEA:28386]
  Cofactors: Mg(2+)
  Location: Cell inner membrane; Multi-pass membrane protein
  Evidence for the pathway: by sequence model
Member: UDP-N-acetylglucosamine 1-carboxyvinyltransferase, gene murA (Mpop_1942), UniProt B1ZKB3, EC 2.5.1.7
  phosphoenolpyruvate + UDP-N-acetyl-alpha-D-glucosamine = UDP-N-acetyl-3-O-(1-carboxyvinyl)-alpha-D-glucosamine + phosphate [RHEA:18681]
  Location: Cytoplasm
  Evidence for the pathway: by sequence model
Member: UDP-N-acetylenolpyruvoylglucosamine reductase, gene murB (Mpop_3127), UniProt B1ZGP6, EC 1.3.1.98
  UDP-N-acetyl-alpha-D-muramate + NADP(+) = UDP-N-acetyl-3-O-(1-carboxyvinyl)-alpha-D-glucosamine + NADPH + H(+) [RHEA:12248]
  Cofactors: FAD
  Location: Cytoplasm
  Evidence for the pathway: by sequence model
Member: UDP-N-acetylmuramate--L-alanine ligase, gene murC (Mpop_3125), UniProt B1ZGP5, EC 6.3.2.8
  UDP-N-acetyl-alpha-D-muramate + L-alanine + ATP = UDP-N-acetyl-alpha-D-muramoyl-L-alanine + ADP + phosphate + H(+) [RHEA:23372]
  Location: Cytoplasm
  Evidence for the pathway: by sequence model
Member: UDP-N-acetylglucosamine--N-acetylmuramyl-(pentapeptide) pyrophosphoryl-undecaprenol N-acetylglucosamine transferase, gene murG (Mpop_3124), UniProt B1ZGP4, EC 2.4.1.227
  di-trans,octa-cis-undecaprenyl diphospho-N-acetyl-alpha-D-muramoyl-L-alanyl-D-glutamyl-meso-2,6-diaminopimeloyl-D-alanyl-D-alanine + UDP-N-acetyl-alpha-D-glucosamine = di-trans,octa-cis-undecaprenyl diphospho-[N-acetyl-alpha-D-glucosaminyl-(1->4)]-N-acetyl-alpha-D-muramoyl-L-alanyl-D-glutamyl-meso-2,6-diaminopimeloyl-D-alanyl-D-alanine + UDP + H(+) [RHEA:31227]
  Location: Cell inner membrane; Peripheral membrane protein; Cytoplasmic side
  Function: Cell wall formation. Catalyzes the transfer of a GlcNAc subunit on undecaprenyl-pyrophosphoryl-MurNAc-pentapeptide (lipid intermediate I) to form undecaprenyl-pyrophosphoryl-MurNAc-(pentapeptide)GlcNAc (lipid intermediate II).
  Evidence for the pathway: by sequence model
